SUCNR1 in adipocytes controls energy homeostasis by modulating circadian clock and LEP expression. (Human)
Organism: Homo sapiens
Type: Gene Ontology causal activity model
Gene products: BMAL1, CEBPA, LEP, MAPK8, PRKAA1, SUCNR1

Activities in causal order:
1. G protein-coupled receptor activity, enabled by SUCNR1 [GO_REF:0000024]
   occurs in: plasma membrane (part of white adipocyte) [PMID 15141213]
   part of: energy homeostasis [GO_REF:0000024]
   small-molecule activator (+): succinate(2-) (located in extracellular region)
   indirectly positively regulates (+) step 2 (PRKAA1 AMP-activated protein kinase activity) [PMID 18820681]

2. AMP-activated protein kinase activity, enabled by PRKAA1 [GO_REF:0000024]
   occurs in: cytoplasm (part of white adipocyte) [PMID 18381428]
   part of: energy homeostasis [GO_REF:0000024]
   indirectly positively regulates (+) step 3 (MAPK8 JUN kinase activity) [MGI:MGI:5005039, PMID 21459323]

3. JUN kinase activity, enabled by MAPK8 [GO_REF:0000024]
   occurs in: cytoplasm (part of white adipocyte) [GO_REF:0000024]
   part of: energy homeostasis [GO_REF:0000024]
   indirectly positively regulates (+) step 4 (BMAL1 transcription coregulator activity) [MGI:MGI:1855744, PMID 10811224]

4. transcription coregulator activity, enabled by BMAL1 [GO_REF:0000024]
   input: CEBPA [GO_REF:0000024]
   occurs in: nucleus (part of white adipocyte) [GO_REF:0000024]
   part of: circadian regulation of gene expression (part of energy homeostasis) [GO_REF:0000024]
   directly positively regulates (+) step 5 (CEBPA DNA-binding transcription activator activity, RNA polymerase II-specific) [PMID 26166747]

5. DNA-binding transcription activator activity, RNA polymerase II-specific, enabled by CEBPA [GO_REF:0000024]
   input: LEP [GO_REF:0000024]
   occurs in: nucleus (part of white adipocyte) [GO_REF:0000024]
   part of: energy homeostasis [GO_REF:0000024]
   indirectly positively regulates (+) step 6 (LEP hormone activity) [PMID 26166747, PMID 36977414]

6. hormone activity, enabled by LEP [GO_REF:0000024]
   occurs in: extracellular region [GO_REF:0000033]
   part of: energy homeostasis [GO_REF:0000024]
Other statements:
- extracellular region